Candidate Homo sapiens genes, from OCR of the figure and alias matching: SMAD3, SMAD2, SMAD9, SMAD7, SMAD1, SMAD5, SMAD6, SMAD4

Caption: Radiation induces reactive oxygen species (ROS) generation, which drives epigenetic changes in fibroblast cells. ROS can be directly generated due to radiation exposure and through the damage of mitochondria. This leads to the activation of the TGF-β signaling pathway, which sustains an increase in ROS levels by increasing NOX4 expression, thereby setting up a vicious cycle of high oxidative stress, which drives epigenetic reprogramming of fibroblast cells to myofibroblasts. Further, damaged mitochondria have altered production of redox-sensitive epigenetic metabolites that serve as cofactors for chromatin-modifying proteins. NOXs: NADPH oxidases; NAD+: nicotinamide adenine dinucleotide; SAM: S-adenosylmethionine; α-KG: α-ketoglutarate; ECM: extracellular matrix.
Paper: Reactive Oxygen Species Drive Epigenetic Changes in Radiation-Induced Fibrosis. Shashank Shrishrimal, et al. Oxid Med Cell Longev. 2019;2019:4278658. PMC6381575, F1
Pathway figure: Radiation induces reactive oxygen species (ROS) generation, which drives epigenetic changes in fibroblast cells
